CadR-PbrR regulon
Ralstonia eutropha JMP134, RegPrecise 3

Biological process: Lead resistance; Cadmium resistance
Effector: Lead ion, (Pb2+); Cadmium, ion (Cd2+)
Regulator family: MerR
Regulator locus tag: Reut_A3299
Regulog: CadR-PbrR - Ralstonia
Regulator type: Transcription factor
Regulation mode: activator
Size: 2 genes in 2 operons
Method: comparative genomics reconstruction; positions are relative to the first gene's start codon

Regulated operons:
- cadR. Site: ACCCCGTAGTCACTACAGAGA at -31 (score 5.7). Genes: cadR (Reut_A3299): Cadmium resistance transcriptional regulator, MerR family.
- cadA. Site: ACTCTGTAGCGGCTACAGGGT at -61 (score 6.3). Genes: cadA (Reut_B3972): Lead, cadmium, zinc and mercury transporting ATPase (EC 3.6.3.3).
